Malonyl-CoA biosynthesis in Salmonella paratyphi A (strain ATCC 9150 / SARB42)

Class: Lipid metabolism

Sub-pathway: malonyl-CoA from acetyl-CoA
Step 1 of 1: Acetyl-coenzyme A carboxylase carboxyl transferase subunit alpha, gene accA (SPA0239), UniProt Q5PD69, EC 2.1.3.15
  N(6)-carboxybiotinyl-L-lysyl-[protein] + acetyl-CoA = N(6)-biotinyl-L-lysyl-[protein] + malonyl-CoA [RHEA:54728]
  Location: Cytoplasm
  Function: Component of the acetyl coenzyme A carboxylase (ACC) complex. First, biotin carboxylase catalyzes the carboxylation of biotin on its carrier protein (BCCP) and then the CO(2) group is transferred by the carboxyltransferase to acetyl-CoA to form malonyl-CoA.
  Evidence for the pathway: by sequence model
Step 1 of 1: Acetyl-coenzyme A carboxylase carboxyl transferase subunit beta, gene accD (SPA0498), UniProt Q5PCV4, EC 2.1.3.15
  N(6)-carboxybiotinyl-L-lysyl-[protein] + acetyl-CoA = N(6)-biotinyl-L-lysyl-[protein] + malonyl-CoA [RHEA:54728]
  Cofactors: Zn(2+)
  Location: Cytoplasm
  Function: Component of the acetyl coenzyme A carboxylase (ACC) complex. Biotin carboxylase (BC) catalyzes the carboxylation of biotin on its carrier protein (BCCP) and then the CO(2) group is transferred by the transcarboxylase to acetyl-CoA to form malonyl-CoA.
  Evidence for the pathway: by sequence model
